# FHL2-FHL3 complex

Organism: Homo sapiens

## Subunits
Four and a half LIM domains protein 2 (FHL2, UniProt Q14192). May function as a molecular transmitter linking various signaling pathways to transcriptional regulation. Negatively regulates the transcriptional repressor E4F1 and may function in cell growth. Inhibits the transcriptional activity of FOXO1 and its apoptotic function by enhancing the interaction of FOXO1 with SIRT1 and FOXO1 deacetylation.
Four and a half LIM domains protein 3 (FHL3, UniProt Q13643)